Curated chemical-gene interactions, Comparative Toxicogenomics Database
Organism: Daphnia magna

The compound results in increased activity of protein:
- CAT (PMID 36498889)

Effects on cell and tissue processes:
- the compound results in increased superoxide dismutase activity (PMID 36498889)

Compound: bisphenol S (MeSH C543008)
